A human disease entry

Genes
* (ECTD4) KRT85 (keratin 85)
* (ECTD7) KRT74 (keratin 74)
* (ECTD9) HOXC13 (homeobox C13)
* (ECTD10A/10B) EDAR (ectodysplasin A receptor)
* (ECTD13) KREMEN1 (kringle containing transmembrane protein 1)

This disease is Ectodermal dysplasia, hair-nail type.
KEGG disease H00649
Category: Congenital malformation

Ectodermal dysplasia (ECTD), hair-nail type is a rare condition involving only tissues of ectodermal origin. Patients show complete alopecia and primitive nails. Autosomal recessive type has previously been associated with mutations in either KRT85, KRT74 or HOXC13.

Parent group
* Ectodermal dysplasia

Subgroups
* Ectodermal dysplasia, hair-tooth type (ECTD13)

Classification
* Human diseases in ICD-11 classification > 20 Developmental anomalies > Multiple developmental anomalies or syndromes > LD27  Syndromes with skin or mucosal anomalies as a major feature

Cross-references
* ICD-11: LD27.0Y
* MeSH: C566592
* OMIM: 602032 614929 614931 129490 224900 617392

References
* McLean WH and Moore CB. Keratin disorders: from gene to therapy. Hum Mol Genet 20:R189-97 (2011) doi:10.1093/hmg/ddr379
* Barbareschi M et al. Family with "pure" hair-nail ectodermal dysplasia. PMID:9295083
* Naeem M et al. A mutation in the hair matrix and cuticle keratin KRTHB5 gene causes ectodermal dysplasia of hair and nail type. J Med Genet 43:274-9 (2006) PMID:16525032 [ECTD4]
* Raykova D et al. Autosomal recessive transmission of a rare KRT74 variant causes hair and nail ectodermal dysplasia: allelism with dominant woolly hair/hypotrichosis. PLoS One 9:e93607 (2014) PMID:24714551 [ECTD7]
* Lin Z et al. Loss-of-function mutations in HOXC13 cause pure hair and nail ectodermal dysplasia. Am J Hum Genet 91:906-11 (2012) PMID:23063621 [ECTD9]
* Monreal AW et al. Mutations in the human homologue of mouse dl cause autosomal recessive and dominant hypohidrotic ectodermal dysplasia. Nat Genet 22:366-9 (1999) PMID:10431241 [ECTD10A/10B]
* Issa YA et al. Mutation of KREMEN1, a modulator of Wnt signaling, is responsible for ectodermal dysplasia including oligodontia in Palestinian families. Eur J Hum Genet 24:1430-5 (2016) PMID:27049303 [ECTD13]
